Structural Insight into the Tetramerization of an Iterative Ketoreductase SiaM through Aromatic Residues in the Interfaces
Structural Insight into the Tetramerization of an Iterative Ketoreductase SiaM through Aromatic Residues in the Interfaces. Hua Wang, et al. PLoS One. 2014;9(6):e97996. PMC4046962, F1

SiaM is proposed to reduce the β-ketoacyl intermediates with various lengths. It is used iteratively along the biosynthetic pathway of polyketide dimer SIA7248 .
